Pathway figure: Heat shock protein-CD91 pathway mediates tumor immunosurveillance
Paper: The heat shock protein-CD91 pathway mediates tumor immunosurveillance. Yu Jerry Zhou, et al. Oncoimmunology. 2014;3:e28222. PMC4091098
Automatic matches of the figure's words to Homo sapiens gene names (unchecked): APCS, CD86, CD40, CD4

Caption: Figure 1. A mechanism for antigen transfer, cross-presentation, and priming of T-cell responses to cancer antigens. Extracellular HSP-peptide complexes engage CD91 on the surface of APCs. CD91 allows for cross-presentation of the chaperoned antigens and promotes downstream signaling cascades culminating in co-stimulation of T cells. APC, antigen-presenting cell; HSP, heat-shock protein
